EC 1.14.13.245: assimilatory dimethylsulfide S-monooxygenase (BRENDA)
Reaction: Dimethyl sulfide + NADH + H+ + O2 = dimethyl sulfoxide + NAD+ + H2O
Class: Oxidoreductases > Acting on paired donors, with incorporation or reduction of molecular oxygen > With NADH or NADPH as one donor, and incorporation of one atom of oxygen into the other donor
Synonyms: DsoABCDEF, dsoBCDEF
MetaCyc pathways: 2-methylpropene degradation; dimethyl sulfide degradation II (oxidation); propene degradation

Protein:
- O32428 (component dsoA); Acinetobacter sp., Acinetobacter sp. 20B [Takami 1999a, Takami 1999b]
- O32428, O32429, O32430, O32431, O32432, O32433 (O32428 i.e. subunit DsoA, O32429 i.e. subunit DsoB, O32430 i.e. subunit DsoC, O32431 i.e. subunit DsoD, O32432 i.e. subunit DsoE, O32433 i.e. subunit DsoF); Acinetobacter sp. [Horinouchi 1999, Horinouchi 1997]

Natural substrates and products:
- substrate dimethyl sulfide is preferred over dimethyl sulfoxide; Acinetobacter sp. [Horinouchi 1997]
- dimethyl sulfide + NADH + H+ + O2 -> dimethyl sulfoxide + NAD+ + H2O; Acinetobacter sp. [Horinouchi 1997]
- dimethyl sulfoxide + NADH + H+ + O2 -> dimethyl sulfone + NAD+ + H2O; Acinetobacter sp. [Horinouchi 1997]

Substrates and products:
- 1,1-dichloro-1-propene + O2 + NADH + H+ -> ? + NAD+ + H2O (high rate of oxidation; product: no detection of oxidation products, but detection of chloride ions released stoichiometrically in the process of oxidation); Acinetobacter sp. [Takami 1999b]
- 1,1-dichloroethylene + O2 + NADH + H+ -> ? + NAD+ + H2O; Acinetobacter sp. [Takami 1999b]
- 1,1-dichloroethylene + O2 + NADH + H+ -> ? + NAD+ + H2O (up to 33% substrate degradation; product: 1,1-dichloroethylene is partially converted to corresponding dihydroxy-dichloroehtylene, and approximately 50% of the resultant dihydroxy-dichloroethylene are dechlorinated); Acinetobacter sp., Acinetobacter sp. 20B [Takami 1999a]
- 1,3-dichloro-1-propene + O2 + NADH + H+ -> ? + NAD+ + H2O (high rate of oxidation; product: no detection of oxidation products, but detection of chloride ions released stoichiometrically in the process of oxidation); Acinetobacter sp. [Takami 1999b]
- 1-butene + O2 + NADH + H+ -> 1,2-butylene oxide + NAD+ + H2O; Acinetobacter sp. [Takami 1999b]
- 2,3-dichloro-1-propene + O2 + NADH + H+ -> ? + NAD+ + H2O (high rate of oxidation; product: no detection of oxidation products, but detection of chloride ions released stoichiometrically in the process of oxidation); Acinetobacter sp. [Takami 1999b]
- 3,4-dichloro-1-butene + O2 + NADH + H+ -> 3,4-dichloro-1,2-butylene oxide + NAD+ + H2O (product: diastereomeric product); Acinetobacter sp. [Takami 1999b]
- cis-1,2-dichloroethylene + O2 + NADH + H+ -> cis-1,2-dichlorooxirane + NAD+ + H2O (up to 100% substrate degradation); Acinetobacter sp., Acinetobacter sp. 20B [Takami 1999a]
- cis-1,4-dichloro-2-butene + O2 + NADH + H+ -> cis-1,4-dichloro-2,3-butylene oxide + NAD+ + H2O; Acinetobacter sp. [Takami 1999b]
- cis-2,3-butene + O2 + NADH + H+ -> 2,3-butylene oxide + NAD+ + H2O; Acinetobacter sp. [Takami 1999b]
- cis-dichloroethylene + O2 + NADH + H+ -> cis-dichlorooxirane + NAD+ + H2O; Acinetobacter sp. [Takami 1999b]
- dimethyl sulfide + NADH + H+ + O2 -> dimethyl sulfoxide + NAD+ + H2O; Acinetobacter sp. [Horinouchi 1999]
- isobutene + O2 + NADH + H+ -> isobutylene oxide + NAD+ + H2O; Acinetobacter sp. [Takami 1999b]
- propene + O2 + NADH + H+ -> propylene oxide + NAD+ + H2O; Acinetobacter sp. [Takami 1999b]
- trans-1,2-dichloroethylene + O2 + NADH + H+ -> 2,3-dichlorooxirane + NAD+ + H2O (up to 32% substrate degradation); Acinetobacter sp., Acinetobacter sp. 20B [Takami 1999a]
- trans-1,4-dichloro-2-butene + O2 + NADH + H+ -> trans-1,4-dichloro-2,3-butylene oxide + NAD+ + H2O; Acinetobacter sp. [Takami 1999b]
- trans-dichloroethylene + O2 + NADH + H+ -> trans-dichlorooxirane + NAD+ + H2O; Acinetobacter sp. [Takami 1999b]
- trichloroethylene + O2 + NADH + H+ -> ? + NAD+ + H2O; Acinetobacter sp. [Takami 1999b]
- trichloroethylene + O2 + NADH + H+ -> ? + NAD+ + H2O (Acinetobacter sp. 20B grown on dimethyl sulfide degrades up to 50% of 75 mg trichloroethylene/l, respectively); Acinetobacter sp., Acinetobacter sp. 20B [Takami 1999a]

Cofactors:
- NADH; Acinetobacter sp. [Horinouchi 1997]

Function:
- physiological function (strain Acinetobacter sp. 20B is able to use dimethyl sulfide as sole sulfur source); Acinetobacter sp. [Horinouchi 1997]
- physiological function (subunits DsoB, C, D, E, and F are needed for DMS-oxidizing activity in polypeptide requirement experiments, while subunit DsoA is not necessary for it. Complementation of the deletion mutants lacking DsoC or F with the corresponding Dmp polypeptides supports the DMS-oxidizing activity, while complementation of the deletion mutants lacking any of the oxygenase subunits (DsoB, D, or E) with the corresponding Dmp polypeptides reduces or nullifies the activity); Acinetobacter sp. [Horinouchi 1999]

Cloning:
- expression in Escherichia coli; Acinetobacter sp. [Horinouchi 1997]
- expression of DMS monooxygenase genes dsoABCDEF in Escherichia coli; Acinetobacter sp. [Takami 1999b]

Application:
- environmental protection (Acinetobacter sp. 20B grown on dimethyl sulfide degrades up to 25% of 1.5 mg trichloroethylene/l, respectively. Escherichia coli harboring the DMS monooxygenase genes from strain 20B alone, or in combination with the cumene dioxygenase genes from Pseudomonas fluorescens IP01, degrades up to 50% and 88% of 75 mg TCE/l, respectively. The growth rates of the E. coli recombinants remain nearly unaffected by TCE at least up to 150 mg/l); Acinetobacter sp. [Takami 1999a]

Names used:
- DMS oxygenase; Acinetobacter sp. [Takami 1999b]
- DsoABCDEF; Acinetobacter sp. [Horinouchi 1997]

References:
[Takami 1999a] Takami, W.; Horinouchi, M.; Nojiri, H.; Yamane, H.; Omori, T. Evaluation of trichloroethylene degradation by E. coli transformed with dimethyl sulfide monooxygenase genes and/or cumene dioxygenase genes (1999), Biotechnol. Lett., 21, 259-264.
[Takami 1999b] Takami, W.; Yoshida, T.; Nojiri, H.; Yamane, H.; Omori, T. Oxidation of chlorinated olefins by Escherichia coli transformed with dimethyl sulfide monooxygenase genes or cumene dioxygenase genes (1999), J. Gen. Appl. Microbiol., 45, 69-75.
[Horinouchi 1999] Horinouchi, M.; Yoshida, T.; Nojiri, H.; Yamane, H.; Omori, T. Polypeptide requirement of multicomponent monooxygenase DsoABCDEF for dimethyl sulfide oxidizing activity (1999), Biosci. Biotechnol. Biochem., 63, 1765-1771 .
[Horinouchi 1997] Horinouchi, M.; Kasuga, K.; Nojiri, H.; Yamane, H.; Omori, T. Cloning and characterization of genes encoding an enzyme which oxidizes dimethyl sulfide in Acinetobacter sp. strain 20B (1997), FEMS Microbiol. Lett., 155, 99-105 .